Organism: Rattus norvegicus
Source: iPTMnet
Note: the organism is that of the substrates

Substrates (phosphorylation sites) (1):
- Ceacam1 (CEA cell adhesion molecule 1): Y488 (UniProt); Y513 (UniProt); PMID 15467833, 16054098

Enzyme: LCK
